Myosin-heavy-chains (cpd27550) in ModelSEED biochemistry

Synonyms: a myosin heavy chain

MetaCyc Myosin-heavy-chains

Consumed in:
- ATP + Myosin-heavy-chains <=> ADP + Myosin-heavy-chain-phosphates (rxn17694, EC 2.7.11.7)
- ATP + Myosin-heavy-chains <=> ADP + Myosin heavy-chain phosphate + Myosin-heavy-chain-phosphates (rxn27528, EC 2.7.11.7)